hsa-miR-6895-3p
Homo sapiens, miRTarBase

Content: experimentally tested microRNA to target interactions; genes are those of the organism named

Weak evidence from HITS-CLIP, PMID 19536157 (24):
PALM NPVF HLA-B ELOVL7 THBS2 TMT1A ZFP30 DTX1 EPHB4 IFNGR2 OSTM1 MACC1 HELLS FMNL3 RNF217 TFAP2B VMA12 ATOSB BSDC1 MRPS15 TFRC LRRC4 SZT2 MUC17

Weak evidence from HITS-CLIP, PMID 21572407 (19):
TRA2B, GK5, PPFIBP1, TMEM170A, CDC6, ANP32E, H6PD, PDK3, SIRAL2, KIAA1671, CFAP97D1, AXL, XPNPEP3, MRPS14, NUDT4, AHSA2P, TIMM50, CRIPT, LIX1L

Weak evidence from HITS-CLIP, PMID 23313552 (31):
ACAD8, AHCY, AMD1, APOC3, ARPP19, B4GALT7, CARD8, CDK9, CLN8, DCAF16, FRRS1, HHIP, ICOSLG, NHLRC2, PHAX, REL, RIMKLB, RPP25, SAR1B, SLC5A5, SPAG9, TACR3, TAL1, TASOR, TIAL1,
UBXN7, USP6NL, XIAP, ZNF394, ZNF574, ZNF708

Weak evidence from HITS-CLIP, PMID 23824327 (48):
- AGTRAP (angiotensin II receptor associated protein)
- B3GALT5 (beta-1,3-galactosyltransferase 5)
- BSND (barttin CLCNK type accessory subunit beta)
- C2CD2L (C2CD2 like)
- CACNG8 (calcium voltage-gated channel auxiliary subunit gamma 8)
- CALHM5 (calcium homeostasis modulator family member 5)
- CCL16 (C-C motif chemokine ligand 16)
- CFHR5 (complement factor H related 5)
- CTU1 (cytosolic thiouridylase subunit 1)
- DDX53 (DEAD-box helicase 53)
- DISC1 (DISC1 scaffold protein)
- FAM20B (FAM20B glycosaminoglycan xylosylkinase)
- FGF9 (fibroblast growth factor 9)
- GJD2 (gap junction protein delta 2)
- GRID1 (glutamate ionotropic receptor delta type subunit 1)
- HHAT (hedgehog acyltransferase)
- IPO9 (importin 9)
- KLF2 (KLF transcription factor 2)
- KLHL12 (kelch like family member 12)
- LEAP2 (liver enriched antimicrobial peptide 2)
- LHX9 (LIM homeobox 9)
- LRRTM2 (leucine rich repeat transmembrane neuronal 2)
- LSAMP (limbic system associated membrane protein)
- MC2R (melanocortin 2 receptor)
- MYO1F (myosin IF)
- NAV2 (neuron navigator 2)
- NCKAP1 (NCK associated protein 1)
- NFKBID (NFKB inhibitor delta)
- NHERF2 (NHERF family PDZ scaffold protein 2)
- OLIG3 (oligodendrocyte transcription factor 3)
- PDE3A (phosphodiesterase 3A)
- PLEKHA6 (pleckstrin homology domain containing A6)
- PRCP (prolylcarboxypeptidase)
- PTPN3 (protein tyrosine phosphatase non-receptor type 3)
- QSOX2 (quiescin sulfhydryl oxidase 2)
- RCAN1 (regulator of calcineurin 1)
- RDX (radixin)
- SCN2B (sodium voltage-gated channel beta subunit 2)
- SIX6 (SIX homeobox 6)
- SLC41A2 (solute carrier family 41 member 2)
- SP9 (Sp9 transcription factor)
- STAT5A (signal transducer and activator of transcription 5A)
- SYTL4 (synaptotagmin like 4)
- TAB1 (TGF-beta activated kinase 1 (MAP3K7) binding protein 1)
- UFM1 (ubiquitin fold modifier 1)
- UNC45B (unc-45 myosin chaperone B)
- UNC5B (unc-5 netrin receptor B)
- WSCD2 (WSC domain sialate O sulfotransferase 2)

Weak evidence from HITS-CLIP, PMID 24906430 (4):
ABCF3 ACSM2A CD300E RREB1

Weak evidence from HITS-CLIP, PMID 27418678 (5):
ANKS4B, H4C3, METAP1, MRPS23, POTED

Weak evidence from PAR-CLIP, HITS-CLIP, PMID 21572407 (2):
IRGQ, ULK1

Weak evidence from PAR-CLIP, PMID 20371350 (2):
LARP1, DIP2A

Weak evidence from PAR-CLIP, PMID 21572407 (8):
SLC25A43 RPS15A MRPS10 MAPKAPK5 ARHGAP18 BAMBI ZNF662 ZNF280B

Weak evidence from PAR-CLIP, PMID 22012620 (3):
FAR2 PLSCR4 TIMM17A

Weak evidence from PAR-CLIP, PMID 22100165 (2):
- TPST2 (tyrosylprotein sulfotransferase 2)
- MCF2L2 (MCF.2 cell line derived transforming sequence-like 2)

Weak evidence from PAR-CLIP, PMID 23446348 (5):
USP9X, PLA2G2C, S1PR2, EBNA1BP2, FHL2

Weak evidence from PAR-CLIP, PMID 23592263 (4):
- PALM2AKAP2 (PALM2 and AKAP2 fusion)
- PANK1 (pantothenate kinase 1)
- TGOLN2 (trans-golgi network protein 2)
- USP12P1 (USP12 pseudogene 1)

Weak evidence from PAR-CLIP, PMID 24398324 (3):
ODF2L CBARP ZNF622

Weak evidence from PAR-CLIP, PMID 26701625 (4):
DDR2, PEAK1, SGTA, SOCS7

Weak evidence from PAR-CLIP, PMID 27292025 (18):
- ZBTB8A (zinc finger and BTB domain containing 8A)
- ZNF329 (zinc finger protein 329)
- ATIC (5-aminoimidazole-4-carboxamide ribonucleotide formyltransferase/IMP cyclohydrolase)
- CENPA (centromere protein A)
- LDLR (low density lipoprotein receptor)
- TPM3 (tropomyosin 3)
- CHMP1B (charged multivesicular body protein 1B)
- SLC48A1 (solute carrier family 48 member 1)
- PSD4 (pleckstrin and Sec7 domain containing 4)
- NCBP3 (nuclear cap binding subunit 3)
- SRP19 (signal recognition particle 19)
- CD3D (CD3 delta subunit of T-cell receptor complex)
- TMED4 (transmembrane p24 trafficking protein 4)
- GPI (glucose-6-phosphate isomerase)
- ARHGAP29 (Rho GTPase activating protein 29)
- TRUB2 (TruB pseudouridine synthase family member 2)
- HMGN2 (high mobility group nucleosomal binding domain 2)
- LINC01556 (long independently transcribed non-coding RNA 1556)
